Reactive oxygen species metabolic process enabled by slc23a2 Drer
Organism: Danio rerio
Type: Gene Ontology causal activity model
Gene products: slc23a2

Activities:
1. activity of slc23a2 [mutant phenotype: PMID 41113559]
   is causally upstream of or within reactive oxygen species metabolic process [mutant phenotype: PMID 41113559]